Nr1h4 (MGI:MGI:1352464)
Organism: Mus musculus
Type: Gene Ontology causal activity model

Annotated activities:
- Nr1h4 has DNA-binding transcription activator activity, RNA polymerase II-specific; input Mttp; input Nr0b2; input Pla2g12b [sequence orthology: PMID 27471003]
- Nr1h4 has DNA-binding transcription activator activity, RNA polymerase II-specific; input Pla2g12b [direct assay: PMID 27471003]
- Nr1h4 has DNA-binding transcription activator activity, RNA polymerase II-specific [sequence orthology: GO_REF:0000008]
- Nr1h4 has DNA-binding transcription factor activity [genetic interaction: PMID 7760852]
- Nr1h4 acts causally upstream of or within positive regulation of transcription by RNA polymerase II (occurs in liver; input Xcl1) [direct assay: PMID 24211198]
- Nr1h4 acts causally upstream of or within bile acid metabolic process [mutant phenotype: PMID 12917447]
- Nr1h4 acts causally upstream of or within negative regulation of very-low-density lipoprotein particle remodeling (input Mttp; input Pla2g12b; input Nr0b2) [sequence orthology: PMID 27471003]
- Nr1h4 acts causally upstream of or within negative regulation of very-low-density lipoprotein particle remodeling (occurs in liver) [direct assay: PMID 27471003]
- Nr1h4 acts causally upstream of or within Notch signaling pathway [direct assay: PMID 25446530]
- Nr1h4 acts causally upstream of or within positive regulation of DNA-templated transcription (input Pla2g12b) [direct assay, sequence orthology: PMID 27471003]
- Nr1h4 acts causally upstream of or within regulation of transcription by RNA polymerase II [genetic interaction: PMID 7760852]
- Nr1h4 has nuclear receptor activity [direct assay, sequence orthology: PMID 27471003]
- Nr1h4 has nuclear receptor binding [direct assay: PMID 7760852]
Other statements:
- Nr1h4 (located in chromatin) [curator inference: PMID 27471003]
- Nr1h4 (located in chromatin) [sequence orthology: PMID 27471003]